Pathway figure: Identification of a complete deoxyxylulose-5-phosphate pathway for isoprenoid synthesis
Paper: A revised annotation and comparative analysis of Helicobacter pylori genomes. Ivo G. Boneca, et al. Nucleic Acids Res. 2003 Mar 15;31(6):1704-1714. PMC152854, F1

Caption: Identification of a complete deoxyxylulose-5-phosphate pathway for isoprenoid synthesis. The dexoxyxylulose-5-phosphate synthase (DXS) protein, for which a homolog had already been annotated in both H.pylori genomes (HP0354/JHP0328), is responsible for the first enzymatic step of the three distinct pathways that synthesize isoprenoid, thiamin and pyridoxol. Proteins involved in the subsequent enzymatic reactions had not been characterized biochemically in H.pylori or identified genetically in general. Therefore, the genome analysis data did not make it possible to draw any conclusions concerning the ability of H.pylori to synthesize de novo isoprenoid precursors, IPP and DMAPP. We were subsequently able to reconstitute the complete metabolic pathway for the synthesis of IPP and DMAPP by combining systematic sequence similarity searches and a review of recent literature. Note that the last step of IPP and DMAPP synthesis is catalyzed by the same protein (IspH) with a ratio of 5:1, respectively, in E.coli ().
